A compound

## Properties
* Formula: C18H16O8
* Exact mass: 360.0845
* Mol weight: 360.31

## Classification
* Lipids > PK  Polyketides > PK12 Flavonoids > PK1211 Flavones and Flavonols
* Phytochemical compounds > Flavonoids > Flavonoids > Flavones

Name of this compound: Acerosin
KEGG compound C09982

## Cross-references
* CAS: 15835-74-2
* PubChem: 12168
* ChEBI: 2382
* LIPIDMAPS: LMPK12111473
* KNApSAcK: C00003930
* J-GLOBAL: J14.309J
